Equation: N(6)-[(R)-lipoyl]-L-lysyl-[lipoyl-carrier protein] + 4-methyl-2-oxopentanoate + malonyl-[ACP] + 2 H(+) = 5-methyl-3-oxohexanoyl-[ACP] + N(6)-[(R)-dihydrolipoyl]-L-lysyl-[lipoyl-carrier protein] + 2 CO2
Left side:
- N(6)-[(R)-lipoyl]-L-lysyl-[lipoyl-carrier protein]: GENERIC:10502; reactive part N(6)-[(R)-lipoyl]-L-lysine residue (CHEBI:83099)
- 4-methyl-2-oxopentanoate: CHEBI:17865; formula C6H9O3, charge -1; SMILES CC(C)CC(=O)C(=O)[O-]
- malonyl-[ACP]: GENERIC:9623; reactive part O-(S-malonylpantetheine-4'-phosphoryl)-L-serine residue (CHEBI:78449)
- 2 x H(+) [hydron]: CHEBI:15378; formula H, charge 1; SMILES [H+]
Right side:
- 5-methyl-3-oxohexanoyl-[ACP]: GENERIC:9941; reactive part O-(S-5-methyl-3-oxohexanoylpantetheine-4'-phosphoryl)-L-serine residue (CHEBI:78822)
- N(6)-[(R)-dihydrolipoyl]-L-lysyl-[lipoyl-carrier protein]: GENERIC:16355; reactive part N(6)-[(R)-dihydrolipoyl]-L-lysine residue (CHEBI:83100)
- 2 x CO2 [carbon dioxide]: CHEBI:16526; formula CO2, charge 0; SMILES O=C=O
Reaction SMILES (left to right): *N[C@@H](CCCCNC(=O)CCCC[C@@H]1CCSS1)C(*)=O.CC(C)CC(=O)C(=O)[O-].*N[C@@H](COP(=O)([O-])OCC(C)(C)[C@@H](O)C(=O)NCCC(=O)NCCSC(=O)CC(=O)[O-])C(*)=O.[H+].[H+]>>*N[C@@H](COP(=O)([O-])OCC(C)(C)[C@@H](O)C(=O)NCCC(=O)NCCSC(=O)CC(=O)CC(C)C)C(*)=O.*N[C@@H](CCCCNC(=O)CCCC[C@@H](S)CCS)C(*)=O.O=C=O.O=C=O
Status: approved, chemically balanced.

Literature: PMID:21714057

Enzyme classification: EC 2.3.1.328, branched-chain 2-oxoacid:malonyl-[acyl-carrier protein] acyltransferase
Cross-references: MetaCyc RXN-24613; KEGG R13437
Rhea entry RHEA:84087.
